funiculolide D biosynthetic gene cluster (FunBGCs FBGC00026)

Organism: Aspergillus funiculosus CBS 116.56
Core enzymes: NR-PKS, TC (Pyr4), PT (UbiA)

Genes, in cluster order
- fncA: FAD-dependent monooxygenase FncA
- fncB: UbiA-like prenyltransferase FncB
- fncC: short-chain dehydrogenase/reductase FncC
- fncD: cytochrome P450 monooxygenase/hydrolase FncD
- fncE: polyketide synthase FncE
- fncF: short-chain dehydrogenase/reductase FncF
- fncG: 2OG-Fe(II)-dependent dioxygenase FncG
- fncH: terpene cyclase FncH

References: PMID 33821662, doi:10.1021/acs.orglett.1c00951